SPATA13 (spermatogenesis associated 13)
Signalling relations curated in SPIKE. Organism: Homo sapiens.

- Member of: GEFs (family)
- Upstream: MYC activates (+) SPATA13 by transcription regulation. MYC putative target genes [Zeller 2006, PMID 17093053]